Possible Homo sapiens genes, matched automatically to the figure's text: SNCA, ATF6, ELF2, ATF4, MCU, LRRK2, HTRA2, BAX

Caption: Parkinson’s disease pathway: Increases in calcium signaling and decreases in mitochondrial electron transport chain complexes in dopaminergic neurons. Upregulation of CAMKII signaling and decrease in PERK (A). Decrease in mitochondrial complexes I and III and Divalent Metal Transporter 1 (DMT1) ZRT/IRT-like proteins (ZIP) expression (B). Overall decrease in pathway activity for enzymes affected in Parkinson’s disease (C). Green indicates decrease, and red indicates an increase in PD pathway gene expression score. Gray genes participate in the PD pathway; white box genes do not participate in the pathway. Red text (PINK1) indicates a common mutation in the PD pathway
Paper: Intracerebroventricular infusion of exercise donor plasma exosomes induces molecular changes indicating exercise-like adaptations in basal ganglia cells of older male rats. Bruce A. Citron, et al. Front Aging Neurosci. 2026 May 28;18(NA). PMC13254106, F3
Pathway figure: Parkinson’s disease pathway: Increases in calcium signaling and decreases in mitochondrial electron transport chain complexes in dopaminergic neurons
